MNXR159656: Monogalactosyldiacylglycerol synthase(20:5(5Z,8Z,11Z,14Z,17Z)/20:5(5Z,8Z,11Z,14Z,17Z))

Reaction: 1,2-Diacyl-sn-glycerol(20:5(5Z,8Z,11Z,14Z,17Z)/20:5(5Z,8Z,11Z,14Z,17Z)) (MNXM1091561) + UDP-alpha-D-galactose (MNXM1104754) = 1,2-Diacyl-3-O-galactosyl-sn-glycerol(20:5(5Z,8Z,11Z,14Z,17Z)/20:5(5Z,8Z,11Z,14Z,17Z)) (MNXM1093376) + UDP (MNXM1102128)
Not balanced or not checked.

The same reaction in each source database:
- BiGG MGDGS_EPA_EPA_c (Monogalactosyldiacylglycerol synthase(20:5(5Z,8Z,11Z,14Z,17Z)/20:5(5Z,8Z,11Z,14Z,17Z))): H+ + UDP C9H11N2O12P2 + 1,2-Diacyl-3-O-galactosyl-sn-glycerol(20:5(5Z,8Z,11Z,14Z,17Z)/20:5(5Z,8Z,11Z,14Z,17Z)) = UDPgalactose + 1,2-Diacyl-sn-glycerol(20:5(5Z,8Z,11Z,14Z,17Z)/20:5(5Z,8Z,11Z,14Z,17Z))
